Pathway figure: Proposed framework for recruitment of T cells into the gut mucosa by activated CD40L+ platelets
Paper: The CD40/CD40L costimulatory pathway in inflammatory bowel disease. S Danese, et al. Gut. 2004 Jul;53(7):1035-1043. PMC1774101, F4
Candidate Homo sapiens genes, from OCR of the figure and alias matching: CD40, VCAM1, ICAM1, CCR3, CCR5

Caption: Proposed framework for recruitment of T cells into the gut mucosa by activated CD40L+ platelets. CD40L+ platelets and soluble CD40L bind to CD40+ endothelial cells (HIMEC) that start producing chemokines such as interleukin (IL)-8. On contact with HIMEC, activated platelets release massive amounts of RANTES (regulated on activation normal T expressed and secreted) stored in their granules which is retained on the surface and HIMEC and mediates binding of T cell to the microvascular cells through the receptors CCR1, 3, and 5. In addition, CD40L+ platelets bind to HIMEC where they induce upregulation of intercellular adhesion molecule (ICAM)-1 and vascular adhesion molecule (VCAM)-1, both of which contribute to recruitment of additional T cells.
